RNA-3prime-Adenosine-3prime-P (cpd36264) in ModelSEED biochemistry

formula C10H11N5O10P2R, charge -3; SMILES *OP(=O)([O-])OC[C@H]1O[C@@H](n2cnc3c(N)ncnc32)[C@H](O)[C@@H]1OP(=O)([O-])[O-]

Synonyms: a 3'-phospho-[RNA]; a RNA with 3' phosphate; an RNA 3'-terminal-phosphate; an [RNA]-3'-adenosine-3'-phosphate; an [RNA]-3'-ribunucleoside-3'-phosphate

MetaCyc RNA-3prime-Adenosine-3prime-P

Formed in:
- H2O + RNA-3-Adenosine-23-Cyclophosphate <=> H+ + RNA-3prime-Adenosine-3prime-P (rxn41345)
- H2O + RNA-Containing-Adenosine <=> H+ + 5Prime-OH-Terminated-RNAs + RNA-3prime-Adenosine-3prime-P (rxn41361, EC 3.1.27.4)